MYH14: pathway-derived functional interactions
Reactome functional interaction network. Organism: Homo sapiens.

MYH14 is acted on by [catalysis] CIT, MYLK, PAK2, RAC1, RHOA, RHOB, RHOC, ROCK1, ROCK2.
MYH14 is acted on by [expression control] CTCF, EP300, MEF2C.
MYH14 is functionally linked, without direction, to [catalysis, inhibition] PPP1CB, PPP1R12A, PPP1R12B.
MYH14 is functionally linked, without direction, to [same complex, shared input] ACTA1, ACTA2, ACTB, ACTBL2, ACTC1, ACTG1, ACTG2, ACTR1A, ACTR1B.
MYH14 is functionally linked, without direction, to [same complex] MYL12B, MYL6, MYL9.
MYH14 is functionally linked, without direction, to [same reaction] CALM3.
MYH14 is inhibited by (-) [inhibition] PAK1.